The key role of glycerate kinase in carbohydrate metabolism
Glycerate kinase of the hyperthermophilic archaeon Thermoproteus tenax: new insights into the phylogenetic distribution and physiological role of members of the three different glycerate kinase classes. Daniel Kehrer, et al. BMC Genomics. 2007;8:301-301. PMC2063504, F8

The key role of glycerate kinase in carbohydrate metabolism. Current knowledge about the physiological function of glycerate kinases of the different glycerate kinase classes in extant living organisms is shown (according to Table 3). The different carbon sources/pathways and organisms are boxed and the color indicates the involvement of glycerate kinases of the three different glycerate kinase classes (class II GK (MOFRL family), white; class I GK, light grey; class III GK, dark grey) in the respective metabolic pathway. The formation of 2- or 3-phosphoglycerate is indicated by the name of the enzyme family indicated below the compounds. The suggested function of the class I and class II (MOFRL family) glycerate kinases in Pseudomonas fluorescens and P. putida is indicated by dashed lines.

Possible Homo sapiens genes, matched automatically to the figure's text: MSMB, PSPN, PSPH, REG1A, STXBP3, RIDA, BPIFA2, CXCL1, MTCO2P12, GK2, GALK2
